Hippocampal gene expression, Altered leads to Hippocampal Physiology, Altered
Key event relationship 2886, AOP-Wiki
Upstream event: Hippocampal gene expression, Altered
Downstream event: Hippocampal Physiology, Altered

Part of:
- AhR activation in the liver leading to Subsequent Adverse Neurodevelopmental Outcomes in Mammals (AOP 458)
- AhR activation in the thyroid leading to Subsequent Adverse Neurodevelopmental Outcomes in Mammals (AOP 459)